Dynorphins
Macaca mulatta, Comparative Toxicogenomics Database, MeSH D004399

Dynorphins binds to protein:
- OPRK1 (PMID 10087027)
